# Lewy_body_formation
Type: phenotype
Organism: Homo sapiens
Identifier: SIGNOR-PH56

Targets:
1. Lewy_body_formation (phenotype) up-regulates Apoptosis (phenotype) (indirect). PMID 20479780